MNXR199609: reaction in the MetaNetX namespace

Reaction: UDP (MNXM1102128) + monoglucosylarchaeol (MNXM1559634) + H(+) (MNXM1) = UDP-alpha-D-glucose (MNXM1364019) + archaeol (MNXM1369175)
Mass and charge balanced.
Compounds:
- UDP (MNXM1102128; chebi:58223), C9H11N2O12P2, charge -3, SMILES O=C1C=CN([C@@H]2O[C@H](COP(=O)([O-])OP(=O)([O-])[O-])[C@@H](O)[C@H]2O)C(=O)N1
- monoglucosylarchaeol (MNXM1559634; metacycM:CPD-25351), C49H98O8, charge 0, SMILES CC(C)CCC[C@@H](C)CCC[C@@H](C)CCC[C@@H](C)CCOC[C@@H](CO[C@@H]1O[C@H](CO)[C@@H](O)[C@H](O)[C@H]1O)OCC[C@H](C)CCC[C@H](C)CCC[C@H](C)CCCC(C)C
- H(+) (MNXM1; mnx:PROTON), H, charge 1, SMILES [H+]
- UDP-alpha-D-glucose (MNXM1364019; chebi:58885), C15H22N2O17P2, charge -2, SMILES O=C1C=CN([C@@H]2O[C@H](COP(=O)([O-])OP(=O)([O-])O[C@H]3O[C@H](CO)[C@@H](O)[C@H](O)[C@H]3O)[C@@H](O)[C@H]2O)C(=O)N1
- archaeol (MNXM1369175; chebi:34227), C43H88O3, charge 0, SMILES CC(C)CCC[C@@H](C)CCC[C@@H](C)CCC[C@@H](C)CCOC[C@@H](CO)OCC[C@H](C)CCC[C@H](C)CCC[C@H](C)CCCC(C)C
EC numbers: 2.4.1

The same reaction in each source database:
- MetaCyc RXN-22874: C20,20 archaeol + UDP-alpha-D-glucose => monoglucosylarchaeol + UDP + H+
